Genome polyprotein (gene (REFSEQ) DENGUE VIRUS 1; POLYPROTEIN, UniProt P17763, HMDBP14240)

Organism: Dengue virus 1 Nauru/West Pac/1974
EC: 3.4.21.91, 3.6.1.15, 3.6.4.13, 2.1.1.56, 2.1.1.57, 2.7.7.48
Specific function: Plays a role in virus budding by binding to the cell membrane and gathering the viral RNA into a nucleocapsid that forms the core of a mature virus particle (PubMed:11893341). During virus entry, may induce genome penetration into the host cytoplasm after hemifusion induced by the surface proteins. Can migrate to the cell nucleus where it modulates host functions (PubMed:18420804, PubMed:21909430). Overcomes the anti-viral effects of host EXOC1 by sequestering and degrading the latter through the proteasome degradation pathway (PubMed:23522008).Inhibits RNA silencing by interfering with host Dicer.Prevents premature fusion activity of envelope proteins in trans-Golgi by binding to envelope protein E at pH6.0. After virion release in extracellular space, gets dissociated from E dimers.Acts as a chaperone for envelope protein E during intracellular virion assembly by masking and inactivating envelope protein E fusion peptide. prM is the only viral peptide matured by host furin in the trans-Golgi network probably to avoid catastrophic activation of the viral fusion activity in acidic Golgi compartment prior to virion release (PubMed:9971841). prM-E cleavage is inefficient, and many virions are only partially matured. These uncleaved prM would play a role in immune evasion (PubMed:21388812).May play a role in virus budding (PubMed:25326389). Exerts cytotoxic effects by activating a mitochondrial apoptotic pathway through M extodomain (PubMed:13679613). May display a viroporin activity (PubMed:16007501).Binds to host cell surface receptor and mediates fusion between viral and cellular membranes. Envelope protein is synthesized in the endoplasmic reticulum in the form of heterodimer with protein prM. They play a role in virion budding in the ER, and the newly formed immature particle is covered with 60 spikes composed of heterodimer between precursor prM and envelope protein E. The virion is transported to the Golgi apparatus where the low pH causes dissociation of PrM-E heterodimers and formation of E homodimers (PubMed:18369148). prM-E cleavage is ineficient, and many virions are only partially matured. These uncleaved prM would play a role in immune evasion (PubMed:11893341).Involved in immune evasion, pathogenesis and viral replication. Once cleaved off the polyprotein, is targeted to three destinations: the viral replication cycle, the plasma membrane and the extracellular compartment. Essential for viral replication. Required for formation of the replication complex and recruitment of other non-structural proteins to the ER-derived membrane structures. Excreted as a hexameric lipoparticle that plays a role against host immune response. Antagonizing the complement function. Binds to the host macrophages and dendritic cells. Inhibits signal transduction originating from Toll-like receptor 3 (TLR3).Disrupts the host endothelial glycocalyx layer of host pulmonary microvascular endothelial cells, inducing degradation of sialic acid and shedding of heparan sulfate proteoglycans. NS1 induces expression of sialidases, heparanase, and activates cathepsin L, which activates heparanase via enzymatic cleavage. These effects are probably linked to the endothelial hyperpermeability observed in severe dengue disease.Component of the viral RNA replication complex that functions in virion assembly and antagonizes the host immune response.Required cofactor for the serine protease function of NS3. May have membrane-destabilizing activity and form viroporins (PubMed:26728778).Displays three enzymatic activities: serine protease, NTPase and RNA helicase. NS3 serine protease, in association with NS2B, performs its autocleavage and cleaves the polyprotein at dibasic sites in the cytoplasm: C-prM, NS2A-NS2B, NS2B-NS3, NS3-NS4A, NS4A-2K and NS4B-NS5. NS3 RNA helicase binds RNA and unwinds dsRNA in the 3' to 5' direction.Regulates the ATPase activity of the NS3 helicase activity. NS4A allows NS3 helicase to conserve energy during unwinding. Plays a role in the inhibition of the host innate immune response. Interacts with host MAVS and thereby prevents the interaction between DDX58 and MAVS. In turn, IFN-beta production is impaired. Interacts with host AUP1 which mediates induction of lipophagy in host cells and facilitates production of virus progeny particles (By similarity).Functions as a signal peptide for NS4B and is required for the interferon antagonism activity of the latter.Induces the formation of ER-derived membrane vesicles where the viral replication takes place (By similarity). Inhibits interferon (IFN)-induced host STAT1 phosphorylation and nuclear translocation, thereby preventing the establishment of a cellular antiviral state by blocking the IFN-alpha/beta pathway (PubMed:15956546).Replicates the viral (+) and (-) RNA genome, and performs the capping of genomes in the cytoplasm. NS5 methylates viral RNA cap at guanine N-7 and ribose 2'-O positions. Besides its role in RNA genome replication, also prevents the establishment of cellular antiviral state by blocking the interferon-alpha/beta (IFN-alpha/beta) signaling pathway. Inhibits host TYK2 and STAT2 phosphorylation, thereby preventing activation of JAK-STAT signaling pathway.
Domains: FtsJ (PF01728), Flavi_DEAD (PF07652), Flavi_capsid (PF01003), Flavi_glycop_C (PF02832), Flavi_glycoprot (PF00869), Flavi_M (PF01004), Flavi_NS1 (PF00948), Flavi_NS2A (PF01005), Flavi_NS2B (PF01002), Flavi_NS4A (PF01350), Flavi_NS4B (PF01349), Flavi_NS5 (PF00972), Flavi_propep (PF01570), Peptidase_S7 (PF00949)

Gene Ontology
Biological process: viral budding from endoplasmic reticulum membrane; virion attachment to host cell; suppression by virus of host TYK2 activity; suppression by virus of host STAT2 activity; suppression by virus of host MAVS activity; pore formation by virus in membrane of host cell; induction by virus of host autophagy; clathrin-dependent endocytosis of virus by host cell; fusion of virus membrane with host endosome membrane; suppression by virus of host type I interferon-mediated signaling pathway; viral RNA genome replication; protein oligomerization
Cellular component: integral to membrane of host cell; host cell perinuclear region of cytoplasm; host cell mitochondrion; virion membrane; host cell endoplasmic reticulum membrane; extracellular region; host cell nucleus; integral to membrane; viral capsid; viral envelope; cytoplasmic viral factory
Molecular function: ATP binding; protein dimerization activity; metal ion binding; RNA helicase activity; double-stranded RNA binding; serine-type endopeptidase activity; ion channel activity; RNA-directed RNA polymerase activity; nucleoside-triphosphatase activity; structural molecule activity; mRNA (nucleoside-2'-O-)-methyltransferase activity; mRNA (guanine-N7-)-methyltransferase activity

References
PMID 2738579, PMID 7642575, PMID 16436383, PMID 17267492, PMID 9292016, PMID 3672932, PMID 15956546, PMID 19759134, PMID 2827377, PMID 2154882, PMID 8176380, PMID 10364366, PMID 9971841, PMID 11893341, PMID 14981082, PMID 14963174, PMID 15917225, PMID 16894199, PMID 16699025, PMID 17276984, PMID 17459925, PMID 18644250, PMID 18369148, PMID 19279106, PMID 19850911, PMID 20181718, PMID 19889084, PMID 20372965, PMID 21909430, PMID 21388812, PMID 23408612, PMID 25326389, PMID 26562291, PMID 26655246, PMID 25392211, PMID 26728778, PMID 26895240, PMID 27416066, PMID 27473856, PMID 27252539, PMID 28441781, PMID 20042502